L-N2-(2-Carboxyethyl)arginine (cpd04058) in ModelSEED biochemistry

formula C9H18N4O4, charge 0, mass 246.0; SMILES NC(=[NH2+])NCCC[C@H]([NH2+]CCC(=O)[O-])C(=O)[O-]; InChIKey OHWCFZJEIHZWMN-LURJTMIESA-N

Synonyms: (2S)-5-{[amino(iminio)methyl]amino}-2-[(2-carboxylatoethyl)azaniumyl]pentanoate; N(2)-(2-carboxyethyl)-L-arginine; N2-(2-Carboxyethyl)-L-arginine

KEGG C06655; MetaCyc L-N2-2-CARBOXYETHYLARGININE; ChEBI 57304

Formed in:
- L-Arginine + Glyceraldehyde3-phosphate => Phosphate + H+ + L-N2-(2-Carboxyethyl)arginine (rxn03762, EC 2.5.1.66)
Consumed in:
- ATP + L-N2-(2-Carboxyethyl)arginine => PPi + AMP + H+ + Deoxyamidinoproclavaminate (rxn03764, EC 6.3.3.4)